Curated chemical-gene interactions, Comparative Toxicogenomics Database
Organism: Sus scrofa

The compound results in increased expression of mRNA:
- AIFM1, AMPD3, ATG14, ATRIP, AURKA, BAX, CASP3, CDH1, GABARAPL1, GRAMD2B, HYOU1, KAT14, LRPAP1, MAP2K2, MAP7D2, NEFH, PHB2, PSMD14, SKA1, SMC1A, SPTBN1, TUBA1B (PMID 35839969)
- DNMT3A (PMID 39127149)

The compound results in decreased expression of mRNA:
- AMBRA1, AVIL, CALD1, CAT, CDC26, CFL1, EMC1, MAPK7, MFN1, MFN2, MRS2, NABP1, RPA3, SLC30A9, SLC51A, STRIP2 (PMID 35839969)
- ASF1A, ASF1B, DNMT1, POU5F1 (PMID 39127149)

The compound results in decreased expression of protein:
- MFN1, MFN2 (PMID 35839969)
- SETD2 (PMID 39127149)

The compound affects the localization of protein:
- ITPR1, VDAC1 (PMID 35839969)

The compound results in increased expression of protein:
- H2AX (PMID 39127149)

Interactions in context:
- Glycine inhibits the reaction [the compound results in increased expression of AIFM1 mRNA] (PMID 35839969)
- Glycine inhibits the reaction [the compound results in increased expression of BAX mRNA] (PMID 35839969)
- Glycine inhibits the reaction [the compound results in increased expression of and results in increased activity of CASP3 protein] (PMID 35839969)
- Glycine inhibits the reaction [the compound results in increased expression of CASP3 mRNA] (PMID 35839969)
- the compound results in increased expression of and results in increased activity of CASP3 protein (PMID 35839969)
- Glycine inhibits the reaction [the compound results in decreased expression of CAT mRNA] (PMID 35839969)
- Glycine inhibits the reaction [the compound results in decreased expression of CDC26 mRNA] (PMID 35839969)
- Glycine inhibits the reaction [the compound results in decreased expression of DNMT1 mRNA] (PMID 39127149)
- Glycine inhibits the reaction [the compound results in increased expression of H2AX protein] (PMID 39127149)
- Glycine inhibits the reaction [the compound results in decreased expression of MFN1 mRNA] (PMID 35839969)
- Glycine inhibits the reaction [the compound results in decreased expression of MFN1 protein] (PMID 35839969)
- Glycine inhibits the reaction [the compound results in decreased expression of MFN2 mRNA] (PMID 35839969)
- Glycine inhibits the reaction [the compound results in decreased expression of MFN2 protein] (PMID 35839969)
- Glycine promotes the reaction [the compound results in decreased expression of POU5F1 mRNA] (PMID 39127149)
- Glycine inhibits the reaction [the compound results in decreased expression of SETD2 protein] (PMID 39127149)
- Glycine inhibits the reaction [the compound results in increased expression of TUBA1B mRNA] (PMID 35839969)

Effects on cell and tissue processes:
- Glycine inhibits the reaction [the compound results in increased apoptotic process], in Embryo, Mammalian, Blastocyst (PMID 39127149)
- the compound results in increased apoptotic process, in Embryo, Mammalian, Blastocyst (PMID 39127149)
- [Glycine inhibits the reaction [the compound results in decreased embryonic cleavage]] which results in decreased blastocyst development, in Oocytes (PMID 39127149)
- [the compound results in decreased embryonic cleavage] which results in decreased blastocyst development, in Oocytes (PMID 39127149)
- the compound affects C-5 methylation of cytosine, in Oocytes (PMID 39127149)
- [the compound affects C-5 methylation of cytosine] which results in decreased abundance of 5-Methylcytosine, in Oocytes (PMID 39127149)
- Glycine inhibits the reaction [the compound results in decreased calcium ion homeostasis], in Oocytes (PMID 35839969)
- the compound results in decreased calcium ion homeostasis, in Oocytes (PMID 35839969)
- Glycine inhibits the reaction [the compound results in decreased embryonic cleavage], in Oocytes (PMID 39127149)
- the compound results in decreased embryonic cleavage, in Oocytes (PMID 39127149)
- Glycine inhibits the reaction [[the compound affects female meiosis II] which results in decreased meiotic metaphase II], in Oocytes (PMID 39127149)
- the compound affects female meiosis II, in Oocytes (PMID 39127149)
- [the compound affects female meiosis II] which results in decreased meiotic metaphase II, in Oocytes (PMID 39127149)
- Glycine inhibits the reaction [the compound results in decreased histone H3-K36 trimethylation], in Oocytes (PMID 39127149)
- the compound results in decreased histone H3-K36 trimethylation, in Oocytes (PMID 39127149)
- Glycine inhibits the reaction [[the compound affects meiosis II cell cycle process] which results in decreased meiotic metaphase II], in Oocytes (PMID 39127149)
- the compound affects meiosis II cell cycle process, in Oocytes (PMID 39127149)
- [the compound affects meiosis II cell cycle process] which results in decreased meiotic metaphase II, in Oocytes (PMID 39127149)
- Glycine inhibits the reaction [the compound results in increased negative regulation of cumulus cell differentiation], in Oocytes (PMID 35839969)
- the compound results in increased negative regulation of cumulus cell differentiation, in Oocytes (PMID 35839969)
- Glycine inhibits the reaction [the compound results in increased negative regulation of glutathione biosynthetic process], in Oocytes (PMID 35839969)
- the compound results in increased negative regulation of glutathione biosynthetic process, in Oocytes (PMID 35839969)
- Glycine inhibits the reaction [the compound results in increased negative regulation of mitochondrial membrane potential], in Oocytes (PMID 35839969)
- the compound results in increased negative regulation of mitochondrial membrane potential, in Oocytes (PMID 35839969)
- Glycine inhibits the reaction [the compound results in decreased oocyte maturation], in Oocytes (PMID 39127149)
- the compound results in decreased oocyte maturation, in Oocytes (PMID 39127149)
- Glycine inhibits the reaction [the compound results in decreased polar body extrusion after meiotic divisions], in Oocytes (PMID 35839969)
- the compound results in decreased polar body extrusion after meiotic divisions, in Oocytes (PMID 35839969)
- Glycine inhibits the reaction [the compound results in increased positive regulation of apoptotic process], in Oocytes (PMID 35839969)
- the compound results in increased positive regulation of apoptotic process, in Oocytes (PMID 35839969)
- Glycine inhibits the reaction [the compound results in increased positive regulation of reactive oxygen species biosynthetic process], in Oocytes (PMID 35839969)
- the compound results in increased positive regulation of reactive oxygen species biosynthetic process, in Oocytes (PMID 35839969)
- Glycine inhibits the reaction [the compound results in decreased regulation of spindle organization], in Oocytes (PMID 35839969)
- the compound results in decreased regulation of spindle organization, in Oocytes (PMID 35839969)

Compound: monobutyl phthalate (MeSH C028577)
